monobutyl phthalate (part 1 of 3)
Mus musculus, Comparative Toxicogenomics Database, MeSH C028577

Monobutyl phthalate affects the expression of mRNA:
- Atp6v1h, Cadm1, Cbs, Cfap184, Ccnd1, Ccno, Cd109, Cd24a, Cd40, Chrd, Chrna9, Cth, Derl3, Efcab10, Epb41l1, Foxa1, Foxd4, Foxj1, Has2, Hsd11b2, Irx3, Irx5, Kif27, Klf10, Klf11, Lbh, Lgr5, Lhpp, Lrig1, Lrrc4, Lrrc56, Mak, Mt1, Mt2, Ndrg1, Nme5, Nrep, Odad4, Oxct1, Plin2, Pls1, Ppp1r18, Ppp1r1a, Rbbp7, Rbmx, Rpl23, Rsph4a, Rsph9, Sec14l4, Six2, Slc25a38, Smad7, Specc1, Spef1, Tox3, Trim6, Txnip, Uap1l1, Wdr6, Zfp185, Zfp771 (PMID 21195148)
- Alox15, Ca2, Ca4, Ccnd2, Cer1, Cmklr1, Col3a1, Cyp26a1, Egr2, Enpp2, Eomes, Epha1, Evx1, F3, Fgf8, Frzb, Fst, Gas1, Gsc, Hmga2, Igfbp3, Krt8, Mesp1, Mixl1, Nkx2-9, Nrarp, Nupr1, Phox2a, Prickle1, S100a10, Sln, Sp5, T, Tceal8, Upp1, Wnt3, Wnt8a, Zfp105 (PMID 19162170)
- Casd1, Cbr3, Cdca7, Cyp2s1, Dapk1, Dennd2c, Depdc7, Epb41l3, H1f0, Il18, Kdm4b, Lgr4, Manea, Mlf1, Nfyb, Psmc3ip, Pxmp2, Rab25, Rad51c, Septin9, Stxbp4, Tmem9b, Unc13b, Zcchc18, Zfp518a (PMID 20421339)
- Irak1 (PMID 32738922)
- Runx2 (PMID 24704097)

Monobutyl phthalate results in decreased expression of protein:
- Abracl, Api5, Bbln, Bzw2, Cand1, Capza1, Cbx3, Chd4, Cmtm6, Copa, Copb1, Ctnna1, Dhx30, Epcam, Gpx1, Hnrnpa1, Klhl42, Krt42, Krt79, Lamtor2, Mgst1, Mnd1, Mpp1, Mybbp1a, Naca, Nap1l1, Nop58, Pcbp1, Picalm, Ppp1cb, Ppp2r1a, Psap, Psmd13, Ptpa, Rbm39, Sar1b, Slc3a2, Smoc1, Snrpa1, Snrpe, Uba1, Ube2d3, Ube2l3, Ube2n, Vps51, Wdr18 (PMID 26903627)
- Clic6, Eef1b2, Eif3b, Fbl, Hmgb2, Krt76, Myh6, Nop58, Npm1, Pgam2, Prkcsh, Rhoc, Rpl18a, Rps10, Supt16, Tcp1, Ybx1, Ywhaq (PMID 20553848)
- Cyp11a1, Mgarp, Star (PMID 36602389)
- Dnmt3a, Dnmt3b (PMID 26745512)
- Socs1, Socs3 (PMID 35278568)
- Gpx4 (PMID 37121744)
- Peli2 (PMID 32738922)

Monobutyl phthalate results in increased expression of protein:
- Ascc2, Baiap2l1, Bcl9l, Cd99l2, Cnot7, Cops7b, Cops8, Fam221a, Fkbp1a, Frmd8, Gk5, Hmbs, Htt, Igbp1, Igfbp5, Kat7, Keap1, Numb, Pik3c2a, Polr2d, Ppa2, Ptprs, Rbm4b, Rbpms, Reps1, Rpp21, Rufy1, Rwdd4a, Scly, Serf2, Sh2b1, Snx7, Tor1b, Trappc12, Tubgcp2, Uqcrh, Wdr76 (PMID 26903627)
- Acta1, Actb, Anxa5, Cfl1, H2bc1, Hnrnph2, Hspa5, Hspb1, Krt19, Krt73, Ldhb, Mdh2, Nudc, Pdia3, Pgk1, Phb1, Rbmx, Rpl12-ps1, Rpl5, Tubb5, Vim (PMID 20553848)
- Ctnnb1, Ctnnd1, Dlg4, Gfap, Syn1, Syp, Tsp1 (PMID 35278568)
- Ldha, Slc16a3, Slc2a1, Slc2a3 (PMID 36736749)
- Acsl4 (PMID 37121744)
- Irak1 (PMID 32738922)
- Star (PMID 26745512)

Monobutyl phthalate results in decreased expression of mRNA:
- Acad12, Acta1, Actg2, Armc2, Art3, Atp5f1e, Bri3, Cebpb, Cebpd, Cnih3, Coa4, Ddo, Dhrs3, Dmtn, Elfn1, Tent5b, Fdps, Flnc, Fndc1, Gipc2, Grb14, H2ac4, Hmx3, Hpdl, Ier5l, Ino80b, Jsrp1, Klk8, Lamc3, Mafa, Maff, Map1lc3a, Mir130a, Misp, Mvd, Myh3, Myog, Naaladl2, Olig1, Peg12, Perm1, Pigyl, Plin3, Plvap, Podxl2, Rab29, Romo1, Rps3a2, Rsph3b, Runx2os1, Scx, Sdf2l1, Serpina6, Shisa2, Socs1, Socs3, Ssc4d, Ssmem1, Synpo, Sytl1, Tmprss11g, Chchd2l2 (PMID 35278568)
- Dazl, Sox9 (PMID 28496037)
- Fasn (PMID 36736749)

Monobutyl phthalate results in increased expression of mRNA:
- Acvrl1, Cd74, Clec2f, Cnn1, Cox6a2, Cradd, Dlg4, Hyal3, Mir222, Nudt8, Pcdhb4, Prox1os, Psmb8, Rsad2, Shc2, Snora23, Snora30, Syn1, Syt2, Syt4, Tcp11x2, Tmem235, Tram1l1, mt-Tq, mt-Tw, Usp9y, Zfp114 (PMID 35278568)
- Acadl, Acadm, Cpt1a, Cpt1b, Cpt2, Dgat1, Slc27a1, Slc27a3, Gpat3, Plin2, Ppard, Slc27a4 (PMID 36736749)
- Cyp11a1, Hsd3b1, Star (PMID 34280466)
- Il6, Stat3, Tnf (PMID 37121744)
- Cd36, Fabp4 (PMID 35421560)
- Vim (PMID 26745512)

Monobutyl phthalate results in increased expression of protein alternative form:
- Ascc2, Bcl9l, Elac2, Gk5, Hmbs, Kat7, Numb, Pik3c2a, Ptprs, Sh2b1 (PMID 26903627)

Monobutyl phthalate results in increased phosphorylation of protein:
- Akt1, Il6, Jak2, Stat3 (PMID 35278568)
- Ikbkb, Nfkbia (PMID 26745512)
- Rela (PMID 28735033)

Monobutyl phthalate results in decreased expression of protein alternative form:
- Atg13, Dhx30, Krt10, Picalm, Rbm39 (PMID 26903627)

Monobutyl phthalate affects the expression of protein:
- Cd36 (PMID 36736749)

Monobutyl phthalate results in increased ubiquitination of protein:
- Irak1 (PMID 32738922)

Monobutyl phthalate affects the localization of protein:
- Pparg (PMID 36736749)

Monobutyl phthalate results in decreased methylation of promoter:
- Vim (PMID 26745512)

Interactions in context:
- angoline inhibits the reaction [monobutyl phthalate results in increased expression of ACSL4 protein] (PMID 37121744)
- ferrostatin-1 inhibits the reaction [monobutyl phthalate results in increased expression of ACSL4 protein] (PMID 37121744)
- [monoethyl phthalate co-treated with mono-(2-ethylhexyl)phthalate co-treated with monobutyl phthalate co-treated with monoisononylphthalate co-treated with mono-isobutyl phthalate co-treated with mono-benzyl phthalate] affects the expression of ACVR1C mRNA (PMID 39752319)
- [Dibutyl Phthalate results in increased abundance of monobutyl phthalate] which affects the expression of ADH1 mRNA (PMID 34175954)
- [Dibutyl Phthalate results in increased abundance of monobutyl phthalate] which affects the expression of ALDH1A1 mRNA (PMID 34175954)
- [monoethyl phthalate co-treated with mono-(2-ethylhexyl)phthalate co-treated with monobutyl phthalate co-treated with monoisononylphthalate co-treated with mono-isobutyl phthalate co-treated with mono-benzyl phthalate] affects the expression of ALDH1B1 mRNA (PMID 39752319)
- [monoethyl phthalate co-treated with mono-(2-ethylhexyl)phthalate co-treated with monobutyl phthalate co-treated with monoisononylphthalate co-treated with mono-isobutyl phthalate co-treated with mono-benzyl phthalate] affects the expression of ANGPTL4 mRNA (PMID 39752319)
- [monoethyl phthalate co-treated with mono-(2-ethylhexyl)phthalate co-treated with monobutyl phthalate co-treated with monoisononylphthalate co-treated with mono-isobutyl phthalate co-treated with mono-benzyl phthalate] affects the expression of ANLN mRNA (PMID 39752319)
- [monoethyl phthalate co-treated with mono-(2-ethylhexyl)phthalate co-treated with monobutyl phthalate co-treated with monoisononylphthalate co-treated with mono-isobutyl phthalate co-treated with mono-benzyl phthalate] affects the expression of ANXA3 mRNA (PMID 39752319)
- [monoethyl phthalate co-treated with mono-(2-ethylhexyl)phthalate co-treated with monobutyl phthalate co-treated with monoisononylphthalate co-treated with mono-isobutyl phthalate co-treated with mono-benzyl phthalate] affects the expression of ARHGAP11A mRNA (PMID 39752319)
- [monoethyl phthalate co-treated with mono-(2-ethylhexyl)phthalate co-treated with monobutyl phthalate co-treated with monoisononylphthalate co-treated with mono-isobutyl phthalate co-treated with mono-benzyl phthalate] affects the expression of ASF1B mRNA (PMID 39752319)
- [monoethyl phthalate co-treated with mono-(2-ethylhexyl)phthalate co-treated with monobutyl phthalate co-treated with monoisononylphthalate co-treated with mono-isobutyl phthalate co-treated with mono-benzyl phthalate] affects the expression of ASPM mRNA (PMID 39752319)
- [monoethyl phthalate co-treated with mono-(2-ethylhexyl)phthalate co-treated with monobutyl phthalate co-treated with monoisononylphthalate co-treated with mono-isobutyl phthalate co-treated with mono-benzyl phthalate] affects the expression of ATF3 mRNA (PMID 39752319)
- [monoethyl phthalate co-treated with mono-(2-ethylhexyl)phthalate co-treated with monobutyl phthalate co-treated with monoisononylphthalate co-treated with mono-isobutyl phthalate co-treated with mono-benzyl phthalate] affects the expression of AURKA mRNA (PMID 39752319)
- [monoethyl phthalate co-treated with mono-(2-ethylhexyl)phthalate co-treated with monobutyl phthalate co-treated with monoisononylphthalate co-treated with mono-isobutyl phthalate co-treated with mono-benzyl phthalate] affects the expression of BASP1 mRNA (PMID 39752319)
- [monoethyl phthalate co-treated with mono-(2-ethylhexyl)phthalate co-treated with monobutyl phthalate co-treated with monoisononylphthalate co-treated with mono-isobutyl phthalate co-treated with mono-benzyl phthalate] results in increased expression of BCL2L10 mRNA (PMID 33511402)
- [monoethyl phthalate co-treated with mono-(2-ethylhexyl)phthalate co-treated with monobutyl phthalate co-treated with monoisononylphthalate co-treated with mono-isobutyl phthalate co-treated with mono-benzyl phthalate] affects the expression of BEAN1 mRNA (PMID 39752319)
- [monoethyl phthalate co-treated with mono-(2-ethylhexyl)phthalate co-treated with monobutyl phthalate co-treated with monoisononylphthalate co-treated with mono-isobutyl phthalate co-treated with mono-benzyl phthalate] affects the expression of BEX4 mRNA (PMID 39752319)
- [monoethyl phthalate co-treated with mono-(2-ethylhexyl)phthalate co-treated with monobutyl phthalate co-treated with monoisononylphthalate co-treated with mono-isobutyl phthalate co-treated with mono-benzyl phthalate] affects the expression of BICC1 mRNA (PMID 39752319)
- [monoethyl phthalate co-treated with mono-(2-ethylhexyl)phthalate co-treated with monobutyl phthalate co-treated with monoisononylphthalate co-treated with mono-isobutyl phthalate co-treated with mono-benzyl phthalate] affects the expression of BLM mRNA (PMID 39752319)
- [monoethyl phthalate co-treated with mono-(2-ethylhexyl)phthalate co-treated with monobutyl phthalate co-treated with monoisononylphthalate co-treated with mono-isobutyl phthalate co-treated with mono-benzyl phthalate] affects the expression of BUB3 mRNA (PMID 39752319)
- [monoethyl phthalate co-treated with mono-(2-ethylhexyl)phthalate co-treated with monobutyl phthalate co-treated with monoisononylphthalate co-treated with mono-isobutyl phthalate co-treated with mono-benzyl phthalate] affects the expression of CALR mRNA (PMID 39752319)
- [monoethyl phthalate co-treated with mono-(2-ethylhexyl)phthalate co-treated with monobutyl phthalate co-treated with monoisononylphthalate co-treated with mono-isobutyl phthalate co-treated with mono-benzyl phthalate] affects the expression of CCBE1 mRNA (PMID 39752319)
- [monoethyl phthalate co-treated with mono-(2-ethylhexyl)phthalate co-treated with monobutyl phthalate co-treated with monoisononylphthalate co-treated with mono-isobutyl phthalate co-treated with mono-benzyl phthalate] affects the expression of CCK mRNA (PMID 39752319)
- [monoethyl phthalate co-treated with mono-(2-ethylhexyl)phthalate co-treated with monobutyl phthalate co-treated with monoisononylphthalate co-treated with mono-isobutyl phthalate co-treated with mono-benzyl phthalate] affects the expression of CCL5 mRNA (PMID 39752319)
- [monoethyl phthalate co-treated with mono-(2-ethylhexyl)phthalate co-treated with monobutyl phthalate co-treated with monoisononylphthalate co-treated with mono-isobutyl phthalate co-treated with mono-benzyl phthalate] affects the expression of CCNB1 mRNA (PMID 39752319)
- [monoethyl phthalate co-treated with mono-(2-ethylhexyl)phthalate co-treated with monobutyl phthalate co-treated with monoisononylphthalate co-treated with mono-isobutyl phthalate co-treated with mono-benzyl phthalate] affects the expression of CCNF mRNA (PMID 39752319)
- [monoethyl phthalate co-treated with mono-(2-ethylhexyl)phthalate co-treated with monobutyl phthalate co-treated with monoisononylphthalate co-treated with mono-isobutyl phthalate co-treated with mono-benzyl phthalate] affects the expression of CD24A mRNA (PMID 39752319)
- GW 6471 inhibits the reaction [monobutyl phthalate results in increased expression of CD36 mRNA] (PMID 35421560)
- [monoethyl phthalate co-treated with mono-(2-ethylhexyl)phthalate co-treated with monobutyl phthalate co-treated with monoisononylphthalate co-treated with mono-isobutyl phthalate co-treated with mono-benzyl phthalate] affects the expression of CD47 mRNA (PMID 39752319)
- [monoethyl phthalate co-treated with mono-(2-ethylhexyl)phthalate co-treated with monobutyl phthalate co-treated with monoisononylphthalate co-treated with mono-isobutyl phthalate co-treated with mono-benzyl phthalate] affects the expression of CDCA8 mRNA (PMID 39752319)
- [monoethyl phthalate co-treated with mono-(2-ethylhexyl)phthalate co-treated with monobutyl phthalate co-treated with monoisononylphthalate co-treated with mono-isobutyl phthalate co-treated with mono-benzyl phthalate] affects the expression of CDK1 mRNA (PMID 39752319)
- [monoethyl phthalate co-treated with mono-(2-ethylhexyl)phthalate co-treated with monobutyl phthalate co-treated with monoisononylphthalate co-treated with mono-isobutyl phthalate co-treated with mono-benzyl phthalate] results in increased expression of CDKN2B mRNA (PMID 33511402)
- [monobutyl phthalate co-treated with CGA protein] promotes the reaction [GATA4 protein binds to CEBPB promoter] (PMID 23889939)
- [monobutyl phthalate co-treated with CGA protein] results in increased expression of CEBPB protein (PMID 23889939)
- [monoethyl phthalate co-treated with mono-(2-ethylhexyl)phthalate co-treated with monobutyl phthalate co-treated with monoisononylphthalate co-treated with mono-isobutyl phthalate co-treated with mono-benzyl phthalate] affects the expression of CENPA mRNA (PMID 39752319)
- [monoethyl phthalate co-treated with mono-(2-ethylhexyl)phthalate co-treated with monobutyl phthalate co-treated with monoisononylphthalate co-treated with mono-isobutyl phthalate co-treated with mono-benzyl phthalate] affects the expression of CENPE mRNA (PMID 39752319)
- [monoethyl phthalate co-treated with mono-(2-ethylhexyl)phthalate co-treated with monobutyl phthalate co-treated with monoisononylphthalate co-treated with mono-isobutyl phthalate co-treated with mono-benzyl phthalate] affects the expression of CENPN mRNA (PMID 39752319)
- [monoethyl phthalate co-treated with mono-(2-ethylhexyl)phthalate co-treated with monobutyl phthalate co-treated with monoisononylphthalate co-treated with mono-isobutyl phthalate co-treated with mono-benzyl phthalate] affects the expression of CENPS mRNA (PMID 39752319)
- [monoethyl phthalate co-treated with mono-(2-ethylhexyl)phthalate co-treated with monobutyl phthalate co-treated with monoisononylphthalate co-treated with mono-isobutyl phthalate co-treated with mono-benzyl phthalate] affects the expression of CERS5 mRNA (PMID 39752319)
- [monoethyl phthalate co-treated with mono-(2-ethylhexyl)phthalate co-treated with monobutyl phthalate co-treated with monoisononylphthalate co-treated with mono-isobutyl phthalate co-treated with mono-benzyl phthalate] affects the expression of CFAP144 mRNA (PMID 39752319)
- [monobutyl phthalate co-treated with CGA protein] promotes the reaction [GATA4 protein binds to STAR promoter] (PMID 23889939)
- [monobutyl phthalate co-treated with CGA protein] promotes the reaction [NR5A1 protein binds to STAR promoter] (PMID 23889939)
- [monobutyl phthalate co-treated with CGA protein] results in decreased expression of NR0B1 protein (PMID 23889939)
- [monobutyl phthalate co-treated with CGA protein] results in increased expression of GATA4 protein (PMID 23889939)
- [monobutyl phthalate co-treated with CGA protein] results in increased expression of NR5A1 protein (PMID 23889939)
- [monobutyl phthalate co-treated with CGA protein] results in increased expression of STAR mRNA (PMID 23889939)
- [monobutyl phthalate co-treated with CGA protein] results in increased expression of STAR protein (PMID 23889939)
- [monobutyl phthalate co-treated with CGB3 protein] results in increased secretion of Progesterone (PMID 26745512)
- monobutyl phthalate promotes the reaction [CGB3 protein results in increased secretion of Progesterone] (PMID 26745512)
- RELA affects the reaction [[monobutyl phthalate co-treated with CGB3 protein] results in increased secretion of Progesterone] (PMID 26745512)
- VIM affects the reaction [[monobutyl phthalate co-treated with CGB3 protein] results in increased secretion of Progesterone] (PMID 26745512)
- VIM inhibits the reaction [RELA affects the reaction [[monobutyl phthalate co-treated with CGB3 protein] results in increased secretion of Progesterone]] (PMID 26745512)
- [monoethyl phthalate co-treated with mono-(2-ethylhexyl)phthalate co-treated with monobutyl phthalate co-treated with monoisononylphthalate co-treated with mono-isobutyl phthalate co-treated with mono-benzyl phthalate] affects the expression of CHAF1A mRNA (PMID 39752319)
- [monoethyl phthalate co-treated with mono-(2-ethylhexyl)phthalate co-treated with monobutyl phthalate co-treated with monoisononylphthalate co-treated with mono-isobutyl phthalate co-treated with mono-benzyl phthalate] affects the expression of CHP2 mRNA (PMID 39752319)
- [monoethyl phthalate co-treated with mono-(2-ethylhexyl)phthalate co-treated with monobutyl phthalate co-treated with monoisononylphthalate co-treated with mono-isobutyl phthalate co-treated with mono-benzyl phthalate] affects the expression of CHST15 mRNA (PMID 39752319)
- [monoethyl phthalate co-treated with mono-(2-ethylhexyl)phthalate co-treated with monobutyl phthalate co-treated with monoisononylphthalate co-treated with mono-isobutyl phthalate co-treated with mono-benzyl phthalate] affects the expression of CHTF18 mRNA (PMID 39752319)
- [monoethyl phthalate co-treated with mono-(2-ethylhexyl)phthalate co-treated with monobutyl phthalate co-treated with monoisononylphthalate co-treated with mono-isobutyl phthalate co-treated with mono-benzyl phthalate] affects the expression of CKS1B mRNA (PMID 39752319)
- [monoethyl phthalate co-treated with mono-(2-ethylhexyl)phthalate co-treated with monobutyl phthalate co-treated with monoisononylphthalate co-treated with mono-isobutyl phthalate co-treated with mono-benzyl phthalate] affects the expression of CKS2 mRNA (PMID 39752319)
- [monoethyl phthalate co-treated with mono-(2-ethylhexyl)phthalate co-treated with monobutyl phthalate co-treated with monoisononylphthalate co-treated with mono-isobutyl phthalate co-treated with mono-benzyl phthalate] affects the expression of CPQ mRNA (PMID 39752319)
- [monoethyl phthalate co-treated with mono-(2-ethylhexyl)phthalate co-treated with monobutyl phthalate co-treated with monoisononylphthalate co-treated with mono-isobutyl phthalate co-treated with mono-benzyl phthalate] affects the expression of CPXM2 mRNA (PMID 39752319)
- [monoethyl phthalate co-treated with mono-(2-ethylhexyl)phthalate co-treated with monobutyl phthalate co-treated with monoisononylphthalate co-treated with mono-isobutyl phthalate co-treated with mono-benzyl phthalate] affects the expression of CREB3L3 mRNA (PMID 39752319)
- [monoethyl phthalate co-treated with mono-(2-ethylhexyl)phthalate co-treated with monobutyl phthalate co-treated with monoisononylphthalate co-treated with mono-isobutyl phthalate co-treated with mono-benzyl phthalate] affects the expression of CRIM1 mRNA (PMID 39752319)
- [monoethyl phthalate co-treated with mono-(2-ethylhexyl)phthalate co-treated with monobutyl phthalate co-treated with monoisononylphthalate co-treated with mono-isobutyl phthalate co-treated with mono-benzyl phthalate] affects the expression of CRYBA4 mRNA (PMID 39752319)
- alpha-cyano-(3,4-dihydroxy)-N-benzylcinnamide inhibits the reaction [monobutyl phthalate results in increased expression of CTNNB1 protein] (PMID 35278568)
- alpha-cyano-(3,4-dihydroxy)-N-benzylcinnamide inhibits the reaction [monobutyl phthalate results in increased expression of CTNND1 protein] (PMID 35278568)
- [monoethyl phthalate co-treated with mono-(2-ethylhexyl)phthalate co-treated with monobutyl phthalate co-treated with monoisononylphthalate co-treated with mono-isobutyl phthalate co-treated with mono-benzyl phthalate] affects the expression of CTSC mRNA (PMID 39752319)
- [monoethyl phthalate co-treated with mono-(2-ethylhexyl)phthalate co-treated with monobutyl phthalate co-treated with monoisononylphthalate co-treated with mono-isobutyl phthalate co-treated with mono-benzyl phthalate] affects the expression of CTSF mRNA (PMID 39752319)
- [monoethyl phthalate co-treated with mono-(2-ethylhexyl)phthalate co-treated with monobutyl phthalate co-treated with monoisononylphthalate co-treated with mono-isobutyl phthalate co-treated with mono-benzyl phthalate] affects the expression of CXCL12 mRNA (PMID 39752319)
- [monoethyl phthalate co-treated with mono-(2-ethylhexyl)phthalate co-treated with monobutyl phthalate co-treated with monoisononylphthalate co-treated with mono-isobutyl phthalate co-treated with mono-benzyl phthalate] affects the expression of CYFIP2 mRNA (PMID 39752319)
- [monobutyl phthalate co-treated with mono-benzyl phthalate co-treated with mono-(2-ethylhexyl)phthalate co-treated with monoisononylphthalate] results in decreased expression of CYP17A1 mRNA (PMID 31015488)
- [monobutyl phthalate co-treated with mono-benzyl phthalate co-treated with mono-(2-ethylhexyl)phthalate co-treated with monoisononylphthalate] results in increased expression of CYP19A1 mRNA (PMID 31015488)
- [Dibutyl Phthalate results in increased abundance of monobutyl phthalate] which affects the expression of CYP1B1 mRNA (PMID 34175954)
- [monoethyl phthalate co-treated with mono-(2-ethylhexyl)phthalate co-treated with monobutyl phthalate co-treated with monoisononylphthalate co-treated with mono-isobutyl phthalate co-treated with mono-benzyl phthalate] affects the expression of CYP26B1 mRNA (PMID 39752319)
- [monoethyl phthalate co-treated with mono-(2-ethylhexyl)phthalate co-treated with monobutyl phthalate co-treated with monoisononylphthalate co-treated with mono-isobutyl phthalate co-treated with mono-benzyl phthalate] affects the expression of DBF4 mRNA (PMID 39752319)
- [monoethyl phthalate co-treated with mono-(2-ethylhexyl)phthalate co-treated with monobutyl phthalate co-treated with monoisononylphthalate co-treated with mono-isobutyl phthalate co-treated with mono-benzyl phthalate] affects the expression of DBI mRNA (PMID 39752319)
- [monoethyl phthalate co-treated with mono-(2-ethylhexyl)phthalate co-treated with monobutyl phthalate co-treated with monoisononylphthalate co-treated with mono-isobutyl phthalate co-treated with mono-benzyl phthalate] affects the expression of DBP mRNA (PMID 39752319)
- [monoethyl phthalate co-treated with mono-(2-ethylhexyl)phthalate co-treated with monobutyl phthalate co-treated with monoisononylphthalate co-treated with mono-isobutyl phthalate co-treated with mono-benzyl phthalate] affects the expression of DCC mRNA (PMID 39752319)
- [monoethyl phthalate co-treated with mono-(2-ethylhexyl)phthalate co-treated with monobutyl phthalate co-treated with monoisononylphthalate co-treated with mono-isobutyl phthalate co-treated with mono-benzyl phthalate] affects the expression of DDAH1 mRNA (PMID 39752319)
- [monoethyl phthalate co-treated with mono-(2-ethylhexyl)phthalate co-treated with monobutyl phthalate co-treated with monoisononylphthalate co-treated with mono-isobutyl phthalate co-treated with mono-benzyl phthalate] affects the expression of DDX39A mRNA (PMID 39752319)
- Gabapentin inhibits the reaction [monobutyl phthalate results in increased expression of DLG4 protein] (PMID 35278568)
- [monoethyl phthalate co-treated with mono-(2-ethylhexyl)phthalate co-treated with monobutyl phthalate co-treated with monoisononylphthalate co-treated with mono-isobutyl phthalate co-treated with mono-benzyl phthalate] affects the expression of DLGAP5 mRNA (PMID 39752319)
- [monobutyl phthalate co-treated with mono-benzyl phthalate co-treated with mono-(2-ethylhexyl)phthalate co-treated with monoisononylphthalate] results in increased expression of DMRT1 mRNA (PMID 31015488)
- [monoethyl phthalate co-treated with mono-(2-ethylhexyl)phthalate co-treated with monobutyl phthalate co-treated with monoisononylphthalate co-treated with mono-isobutyl phthalate co-treated with mono-benzyl phthalate] affects the expression of DNAJB13 mRNA (PMID 39752319)
- [monoethyl phthalate co-treated with mono-(2-ethylhexyl)phthalate co-treated with monobutyl phthalate co-treated with monoisononylphthalate co-treated with mono-isobutyl phthalate co-treated with mono-benzyl phthalate] affects the expression of DOCK5 mRNA (PMID 39752319)
- [monoethyl phthalate co-treated with mono-(2-ethylhexyl)phthalate co-treated with monobutyl phthalate co-treated with monoisononylphthalate co-treated with mono-isobutyl phthalate co-treated with mono-benzyl phthalate] affects the expression of DQX1 mRNA (PMID 39752319)
- [monoethyl phthalate co-treated with mono-(2-ethylhexyl)phthalate co-treated with monobutyl phthalate co-treated with monoisononylphthalate co-treated with mono-isobutyl phthalate co-treated with mono-benzyl phthalate] affects the expression of DSTN mRNA (PMID 39752319)
- [monoethyl phthalate co-treated with mono-(2-ethylhexyl)phthalate co-treated with monobutyl phthalate co-treated with monoisononylphthalate co-treated with mono-isobutyl phthalate co-treated with mono-benzyl phthalate] affects the expression of EEF1B2 mRNA (PMID 39752319)
- [monoethyl phthalate co-treated with mono-(2-ethylhexyl)phthalate co-treated with monobutyl phthalate co-treated with monoisononylphthalate co-treated with mono-isobutyl phthalate co-treated with mono-benzyl phthalate] affects the expression of EGR3 mRNA (PMID 39752319)
- [monoethyl phthalate co-treated with mono-(2-ethylhexyl)phthalate co-treated with monobutyl phthalate co-treated with monoisononylphthalate co-treated with mono-isobutyl phthalate co-treated with mono-benzyl phthalate] affects the expression of ELOVL2 mRNA (PMID 39752319)
- [monoethyl phthalate co-treated with mono-(2-ethylhexyl)phthalate co-treated with monobutyl phthalate co-treated with monoisononylphthalate co-treated with mono-isobutyl phthalate co-treated with mono-benzyl phthalate] affects the expression of EPHX2 mRNA (PMID 39752319)
- [monoethyl phthalate co-treated with mono-(2-ethylhexyl)phthalate co-treated with monobutyl phthalate co-treated with monoisononylphthalate co-treated with mono-isobutyl phthalate co-treated with mono-benzyl phthalate] affects the expression of ETL4 mRNA (PMID 39752319)
- [monoethyl phthalate co-treated with mono-(2-ethylhexyl)phthalate co-treated with monobutyl phthalate co-treated with monoisononylphthalate co-treated with mono-isobutyl phthalate co-treated with mono-benzyl phthalate] affects the expression of FABP3 mRNA (PMID 39752319)
- T 0070907 inhibits the reaction [monobutyl phthalate results in increased expression of FABP4 mRNA] (PMID 35421560)
- [monoethyl phthalate co-treated with mono-(2-ethylhexyl)phthalate co-treated with monobutyl phthalate co-treated with monoisononylphthalate co-treated with mono-isobutyl phthalate co-treated with mono-benzyl phthalate] affects the expression of FETUB mRNA (PMID 39752319)
- [monoethyl phthalate co-treated with mono-(2-ethylhexyl)phthalate co-treated with monobutyl phthalate co-treated with monoisononylphthalate co-treated with mono-isobutyl phthalate co-treated with mono-benzyl phthalate] affects the expression of FILIP1L mRNA (PMID 39752319)
- [monoethyl phthalate co-treated with mono-(2-ethylhexyl)phthalate co-treated with monobutyl phthalate co-treated with monoisononylphthalate co-treated with mono-isobutyl phthalate co-treated with mono-benzyl phthalate] affects the expression of FKBP6 mRNA (PMID 39752319)
- [monoethyl phthalate co-treated with mono-(2-ethylhexyl)phthalate co-treated with monobutyl phthalate co-treated with monoisononylphthalate co-treated with mono-isobutyl phthalate co-treated with mono-benzyl phthalate] affects the expression of FMN1 mRNA (PMID 39752319)
- [monoethyl phthalate co-treated with mono-(2-ethylhexyl)phthalate co-treated with monobutyl phthalate co-treated with monoisononylphthalate co-treated with mono-isobutyl phthalate co-treated with mono-benzyl phthalate] affects the expression of FRZB mRNA (PMID 39752319)
- [monoethyl phthalate co-treated with mono-(2-ethylhexyl)phthalate co-treated with monobutyl phthalate co-treated with monoisononylphthalate co-treated with mono-isobutyl phthalate co-treated with mono-benzyl phthalate] affects the expression of GAS6 mRNA (PMID 39752319)
- [monoethyl phthalate co-treated with mono-(2-ethylhexyl)phthalate co-treated with monobutyl phthalate co-treated with monoisononylphthalate co-treated with mono-isobutyl phthalate co-treated with mono-benzyl phthalate] affects the expression of GCLM mRNA (PMID 39752319)
- [monoethyl phthalate co-treated with mono-(2-ethylhexyl)phthalate co-treated with monobutyl phthalate co-treated with monoisononylphthalate co-treated with mono-isobutyl phthalate co-treated with mono-benzyl phthalate] affects the expression of GCNT1 mRNA (PMID 39752319)
- LMT-28 inhibits the reaction [monobutyl phthalate results in increased expression of GFAP protein] (PMID 35278568)
- monobutyl phthalate promotes the reaction [[STAT3 protein binds to GFAP promoter] which results in increased expression of GFAP protein] (PMID 35278568, 35278568)
- [monoethyl phthalate co-treated with mono-(2-ethylhexyl)phthalate co-treated with monobutyl phthalate co-treated with monoisononylphthalate co-treated with mono-isobutyl phthalate co-treated with mono-benzyl phthalate] affects the expression of GGH mRNA (PMID 39752319)
- [monoethyl phthalate co-treated with mono-(2-ethylhexyl)phthalate co-treated with monobutyl phthalate co-treated with monoisononylphthalate co-treated with mono-isobutyl phthalate co-treated with mono-benzyl phthalate] affects the expression of GLUL mRNA (PMID 39752319)
